RHEA:81903: mogroside III-A1 + UDP-alpha-D-glucose = siamenoside I + UDP + H(+)

Left side:
- mogroside III-A1: CHEBI:230511; formula C48H82O19, charge 0; SMILES C[C@H](CC[C@@H](O[C@@H]1O[C@H](CO[C@@H]2O[C@H](CO)[C@@H](O)[C@H](O)[C@H]2O)[C@@H](O)[C@H](O)[C@H]1O[C@@H]1O[C@H](CO)[C@@H](O)[C@H](O)[C@H]1O)C(C)(C)O)[C@H]1CC[C@@]2(C)[C@@H]3CC=C4[C@@H](CC[C@H](O)C4(C)C)[C@]3(C)[C@H](O)C[C@]12C
- UDP-alpha-D-glucose [UDP-α-D-glucose(2−)]: CHEBI:58885; formula C15H22N2O17P2, charge -2; SMILES O=c1ccn([C@@H]2O[C@H](COP(=O)([O-])OP(=O)([O-])O[C@H]3O[C@H](CO)[C@@H](O)[C@H](O)[C@H]3O)[C@@H](O)[C@H]2O)c(=O)[nH]1
Right side:
- siamenoside I: CHEBI:228908; formula C54H92O24, charge 0; SMILES C[C@H](CC[C@@H](O[C@@H]1O[C@H](CO[C@@H]2O[C@H](CO)[C@@H](O)[C@H](O)[C@H]2O)[C@@H](O)[C@H](O)[C@H]1O[C@@H]1O[C@H](CO)[C@@H](O)[C@H](O)[C@H]1O)C(C)(C)O)[C@H]1CC[C@@]2(C)[C@@H]3CC=C4[C@@H](CC[C@H](O[C@@H]5O[C@H](CO)[C@@H](O)[C@H](O)[C@H]5O)C4(C)C)[C@]3(C)[C@H](O)C[C@]12C
- UDP [UDP(3−)]: CHEBI:58223; formula C9H11N2O12P2, charge -3; SMILES O=c1ccn([C@@H]2O[C@H](COP(=O)([O-])OP(=O)([O-])[O-])[C@@H](O)[C@H]2O)c(=O)[nH]1
- H(+) [hydron]: CHEBI:15378; formula H, charge 1; SMILES [H+]
Reaction SMILES (left to right): [H][C@@]12CC=C3C(C)(C)[C@@H](O)CC[C@@]3([H])[C@]1(C)[C@H](O)C[C@@]1(C)[C@@]2(C)CC[C@]1([H])[C@H](C)CC[C@@H](O[C@@H]1O[C@H](CO[C@@H]2O[C@H](CO)[C@@H](O)[C@H](O)[C@H]2O)[C@@H](O)[C@H](O)[C@H]1O[C@@H]1O[C@H](CO)[C@@H](O)[C@H](O)[C@H]1O)C(C)(C)O.O=C1C=CN([C@@H]2O[C@H](COP(=O)([O-])OP(=O)([O-])O[C@H]3O[C@H](CO)[C@@H](O)[C@H](O)[C@H]3O)[C@@H](O)[C@H]2O)C(=O)N1>>[H][C@@]12CC=C3C(C)(C)[C@@H](O[C@@H]4O[C@H](CO)[C@@H](O)[C@H](O)[C@H]4O)CC[C@@]3([H])[C@]1(C)[C@H](O)C[C@@]1(C)[C@@]2(C)CC[C@]1([H])[C@H](C)CC[C@@H](O[C@@H]1O[C@H](CO[C@@H]2O[C@H](CO)[C@@H](O)[C@H](O)[C@H]2O)[C@@H](O)[C@H](O)[C@H]1O[C@@H]1O[C@H](CO)[C@@H](O)[C@H](O)[C@H]1O)C(C)(C)O.O=C1C=CN([C@@H]2O[C@H](COP(=O)([O-])OP(=O)([O-])[O-])[C@@H](O)[C@H]2O)C(=O)N1.[H+]
Status: approved, chemically balanced.

Enzymes curated in Swiss-Prot (1 proteins, 1 organisms):
- Siraitia grosvenorii (Monk's fruit) (Momordica grosvenorii): UGT74-345-2, Mogroside I-E synthase (P0DO74; physiological direction left-to-right; experimental; PMID:27821754)

Literature: PMID:27821754
